Butyrylthiocholine
Sus scrofa, Comparative Toxicogenomics Database, MeSH D002092

Interactions in context:
- BCHE protein results in increased hydrolysis of Butyrylthiocholine (PMID 22407886)
